Organism: Bacteroides fragilis (strain ATCC 25285 / DSM 2151 / CCUG 4856 / JCM 11019 / LMG 10263 / NCTC 9343 / Onslow / VPI 2553 / EN-2)

Member: Phosphomethylpyrimidine synthase, gene thiC (BF2560), UniProt Q5LCA5, EC 4.1.99.17
  5-amino-1-(5-phospho-beta-D-ribosyl)imidazole + S-adenosyl-L-methionine = 4-amino-2-methyl-5-(phosphooxymethyl)pyrimidine + CO + 5'-deoxyadenosine + formate + L-methionine + 3 H(+) [RHEA:24840]
  Cofactors: [4Fe-4S] cluster
  Evidence for the pathway: by sequence model
Member: Thiazole synthase, gene thiG (BF2559), UniProt Q5LCA6, EC 2.8.1.10
  [ThiS sulfur-carrier protein]-C-terminal-Gly-aminoethanethioate + 2-iminoacetate + 1-deoxy-D-xylulose 5-phosphate = [ThiS sulfur-carrier protein]-C-terminal Gly-Gly + 2-[(2R,5Z)-2-carboxy-4-methylthiazol-5(2H)-ylidene]ethyl phosphate + 2 H2O + H(+) [RHEA:26297]
  Location: Cytoplasm
  Function: Catalyzes the rearrangement of 1-deoxy-D-xylulose 5-phosphate (DXP) to produce the thiazole phosphate moiety of thiamine. Sulfur is provided by the thiocarboxylate moiety of the carrier protein ThiS. In vitro, sulfur can be provided by H(2)S.
  Evidence for the pathway: by sequence model

Sub-pathway: thiamine phosphate from 4-amino-2-methyl-5-diphosphomethylpyrimidine and 4-methyl-5-(2-phosphoethyl)-thiazole
Step 1 of 1: Thiamine-phosphate synthase, gene thiE (BF2558), UniProt Q5LCA7, EC 2.5.1.3
  2-[(2R,5Z)-2-carboxy-4-methylthiazol-5(2H)-ylidene]ethyl phosphate + 4-amino-2-methyl-5-(diphosphooxymethyl)pyrimidine + 2 H(+) = thiamine phosphate + CO2 + diphosphate [RHEA:47844]
  2-(2-carboxy-4-methylthiazol-5-yl)ethyl phosphate + 4-amino-2-methyl-5-(diphosphooxymethyl)pyrimidine + 2 H(+) = thiamine phosphate + CO2 + diphosphate [RHEA:47848]
  4-methyl-5-(2-phosphooxyethyl)-thiazole + 4-amino-2-methyl-5-(diphosphooxymethyl)pyrimidine + H(+) = thiamine phosphate + diphosphate [RHEA:22328]
  Cofactors: Mg(2+)
  Evidence for the pathway: by sequence model

Pathway: thiamine diphosphate biosynthesis (cofactor biosynthesis) in Bacteroides fragilis (strain ATCC 25285 / DSM 2151 / CCUG 4856 / JCM 11019 / LMG 10263 / NCTC 9343 / Onslow / VPI 2553 / EN-2).
